ATP2A2: pathway-derived functional interactions
Reactome functional interaction network. Organism: Homo sapiens.

- ATP2A2 acts on [activation] NOTCH1.
- ATP2A2 acts on and is inhibited (-) by [activation, inhibition] SEL1L.
- ATP2A2 is acted on by [activation] CAMK2A, CAMK2B, CAMK2D, CAMK2G, SRI.
- ATP2A2 is functionally linked, without direction, to [activation, inhibition] PLN.
- ATP2A2 is functionally linked, without direction, to [same reaction] CALM3, RAB6A.
- ATP2A2 is inhibited by (-) [inhibition] SLN.